Lignin degradation in Phlebia radiata (Wrinkled crust fungus)

Class: Secondary metabolite metabolism

Member: Ligninase-3, UniProt P20010, EC 1.11.1.14
  1-(3,4-dimethoxyphenyl)-2-(2-methoxyphenoxy)propane-1,3-diol + H2O2 = 3,4-dimethoxybenzaldehyde + guaiacol + glycolaldehyde + H2O [RHEA:48004]
  2 (3,4-dimethoxyphenyl)methanol + H2O2 = 2 (3,4-dimethoxyphenyl)methanol radical + 2 H2O [RHEA:30271]
  Cofactors: Ca(2+), heme b
  Function: Depolymerization of lignin. Catalyzes the C(alpha)-C(beta) cleavage of the propyl side chains of lignin.
